Reaction: 4 Dolichylphosphate(12subunits)D-mannose (MNXM1092911) + Glucosaminyl-acylphosphatidyl inositol(plasmodium,C18:0,C18:1,inositol-C16:0) (MNXM1092986) = 4 Dolichol(12subunits)phosphate (MNXM1092917) + Tetramannosyl-glucosaminyl-acylphosphatidyl inositol(plasmodium,C18:0,C18:1,C16:0) (MNXM1093329)
Not balanced or not checked.
Compounds:
- Dolichylphosphate(12subunits)D-mannose (MNXM1092911; biggM:dol12manp)
- Glucosaminyl-acylphosphatidyl inositol(plasmodium,C18:0,C18:1,inositol-C16:0) (MNXM1092986; biggM:gacpail_pf_18_0_18_1_16_0)
- Dolichol(12subunits)phosphate (MNXM1092917; biggM:dolp12)
- Tetramannosyl-glucosaminyl-acylphosphatidyl inositol(plasmodium,C18:0,C18:1,C16:0) (MNXM1093329; biggM:m4gacpail_pf_18_0_18_1_16_0)

The same reaction in each source database:
- BiGG: 4 H+ + 4 Dolichol(12subunits)phosphate + Tetramannosyl-glucosaminyl-acylphosphatidyl inositol(plasmodium,C18:0,C18:1,C16:0) = 4 Dolichylphosphate(12subunits)D-mannose + Glucosaminyl-acylphosphatidyl inositol(plasmodium,C18:0,C18:1,inositol-C16:0)

Names: GlcN-acylPImannosyltransferase(dol12manp),endoplasmicreticulum(lumpedreaction)

Source identifiers: BiGG GPIMT12er
MetaNetX MNXR157909
